MNXR191834: reaction in the MetaNetX namespace

Reaction: (R)-2-hydroxy-3-methylbutanoate (MNXM1106846) + NADP(+) (MNXM5) = H(+) (MNXM1) + 3-methyl-2-oxobutanoate (MNXM732866) + NADPH (MNXM738702)
Mass and charge balanced.

The same reaction in each source database:
- Rhea 62268: (R)-2-hydroxy-3-methylbutanoate + NADP(+) = 3-methyl-2-oxobutanoate + NADPH + H(+)
